Pathway figure: Schematic representation of the role of T cells in the mechanism by which intermittent PTH treatment stimulates bone formation
Paper: ROLE OF T CELLS IN THE MODULATION OF PTH ACTION: PHYSIOLOGICAL AND CLINICAL SIGNIFICANCE. Roberto Pacifici. Endocrine. ;44(3):10.1007/s12020-013-9960-8. PMC3815684, F2
Possible Homo sapiens genes, matched automatically to the figure's text: CD8A, PTH, CD8B

Caption: Schematic representation of the role of T cells in the mechanism by which intermittent PTH treatment stimulates bone formation. PTH stimulates T cells to secrete Wnt10b, a Wnt ligand required to activate Wnt signaling in SCs and OBs. In the presence of T cell produced Wnt10b, stimulation of osteoblastic cells by PTH result in the activation of the Wnt signaling pathway. This event leads to increased commitment of mesenchymal stem cells to the osteoblastic lineage, increased osteoblast proliferation and differentiation, and decreased osteoblast apoptosis. Reproduced with permission from B. Bedi et al Proc. Natl. Acad. Scie. 2012. 109:E725–733
